# Cytokinins Degradation (SMP0012058, PW012920)

Organism: Arabidopsis thaliana
Category: Metabolite Pathway / Metabolic

## Description
Cytokinins (CK) are a class of plant growth substances (phytohormones) that promote cell division, or cytokinesis, in plant roots and shoots. They are involved primarily in cell growth and differentiation, but also affect apical dominance, axillary bud growth, and leaf senescence. . Their regulation can take the form of biosynthesis, import, conjugation, and degradation. Homeostasis regulation by irreversible degradation is carried out by cytokinin oxidases which form adenine-like compounds resulting from the cleavage of the N6-isopentenyl-side chain. The cytokinins degradation pathway consists of five different degradation reactions that can be localized to either the endoplasmic reticulum or the vacuole. Cytokinin oxidase was found to catalyze two such reactions: the conversion of N6-dimethylallyladenine into 3-methyl-2-butenal and adenine and the conversion of trans-zeatin into 3-methyl-4-trans-hydroxy-2-butenal and adenine. It has not yet been determined if cytokinin oxidase also catalyzes the other three reactions in the cytokinins degradation pathway: the conversion of isopentenyl adenosine into adenosine and 3-methyl-2-butenal, the conversion of cis-zeatin into 3-methyl-4-cis-hydroxy-2-butenal and adenine, and the conversion of trans-zeatin riboside into 3-methyl-4-trans-hydroxy-2-butenal and adenosine. As such, the enzyme of these reactions are coloured orange in the image.

## Reactions
1. Hydrogen Ion + FAD + N6-dimethylallyladenine + Water => FADH + 3-Methyl-2-butenal + Adenine; catalyst: cytokinin oxidase 3 (CKX3); EC 1.5.99.-; in Plant-Type Vacuole
2. Water + Hydrogen Ion + isopentenyl adenosine + FAD => FADH + 3-Methyl-2-butenal + Adenosine; catalyst: cytokinin oxidase 3 (CKX3); in Endoplasmic Reticulum
3. Water + Hydrogen Ion + trans-zeatin + FAD => FADH + Adenine + 3-methyl-4-trans-hydroxy-2-butenal; catalyst: cytokinin oxidase 3 (CKX3); in Endoplasmic Reticulum
4. Cis-zeatin + Water + Hydrogen Ion + FAD => FADH + Adenine + 3-methyl-4-cis-hydroxy-2-butenal; catalyst: cytokinin oxidase 3 (CKX3); in Endoplasmic Reticulum
5. Water + Hydrogen Ion + trans-zeatin riboside + FAD => FADH + Adenosine + 3-methyl-4-trans-hydroxy-2-butenal; catalyst: cytokinin oxidase 3 (CKX3); in Endoplasmic Reticulum

## Proteins
cytokinin oxidase 3 (CKX3, Q9LTS3)

## Metabolites
3-Methyl-2-butenal; 3-methyl-4-cis-hydroxy-2-butenal; 3-methyl-4-trans-hydroxy-2-butenal; Adenine; Adenosine; Cis-zeatin; FAD; FADH; Hydrogen Ion; N6-dimethylallyladenine; Water; isopentenyl adenosine; trans-zeatin; trans-zeatin riboside

## References
PMID 12721786, PMID 11154345, PMID 10718197, PMID 27862469